Microglial Adenosine Receptors: From Preconditioning to Modulating the M1/M2 Balance in Activated Cells
Microglial Adenosine Receptors: From Preconditioning to Modulating the M1/M2 Balance in Activated Cells. Rafael Franco, et al. Cells. 2021 May;10(5):1124. PMC8148598, F2

Microglial polarization mediated by adenosine A2A and cannabinoid CB2 receptor and by A2A-CB2 receptor heteromer. Panel (A). By unknown mechanisms unrelated to the cAMP/PKA pathway activation of the A2A receptor, which couples to Gs, this receptor mediates pro-inflammation, whereas activation of the CB2R mediates anti-inflammation/neuroprotection. Panel (B). A2AR agonists acting on microglial receptors are pro-inflammatory. Within the A2A-CB2 receptor heteromer, activation of the A2AR reduces CB2R-mediated signaling (negative cross-talk). Panel (C). Blockade of the A2AR is anti-inflammatory in activated microglia but, also, it reverts the negative cross-talk within the A2A-CB2 receptor heteromers. Accordingly, A2AR antagonists are not only anti-inflammatory but potentiate the anti-inflammatory/neuroprotective action of endocannabinoids acting on microglial CB2Rs.

Automatic matches of the figure's words to Mus musculus gene names (unchecked): Ar, gs, Gs
